Subunit: NUBP2
Organism: Homo sapiens

Complexes listed under this subunit:
1. NUBP1-NUBP2 iron-sulfur cluster assembly scaffold complex: NUBP1 x2, NUBP2 x2 [ComplexPortal; PMID 14755292, 18573874]